Pathway figure: KEGG cell cycle pathway analysis
Paper: Molecular signature of human bone marrow-derived mesenchymal stromal cell subsets. Selim Kuçi, et al. Sci Rep. 2019;9:1774. PMC6370815, Figure 7
Automatic matches of the figure's words to Homo sapiens gene names (unchecked): STAG1, RAD21, SMC3, E2F4, SMAD2, SMAD3, ME1, BUB3, PCNA, CDK7, CDK2, CDC6, MYT1, SKP2, ORC2, ORC3, SMAD4, MALL, BUB1, CDH1

Caption: KEGG cell cycle pathway analysis. KEGG-cell cycle pathway plot, highlighting the results of the CD271-MSC vs. PA-MSC analysis (KEGG is described in the following paper: Kanehisa, M. & Goto, S. KEGG: Kyoto encyclopedia of genes and genomes. Nucleic Acids Res. 28, 27–30 (2000). Nodes related to up-regulated (FC > 1) genes are shown in red text color, to downregulated (FC < 1) in blue, and to unregulated (FC = 1) in yellow. Moreover, terms related to genes with unadjusted p-value ≤ 5% are shown in pink boxes, whereas grey boxes indicate unadjusted p-value > 5%. Green or white boxes mean that no genes from microarray analysis were assigned.
